MNXR182552: folate polyglutamates transport (Vacuolar membrane)

Reaction: All-Folates (MNXM491199) [side 1] = All-Folates (MNXM491199) [side 2]
Mass and charge balanced. Transport between compartments.

The same reaction in each source database:
- ModelSEED rxn38799 (folate polyglutamates transport (Vacuolar membrane); TRANS-RXNBWI-32.cv; folate polyglutamates transport): All-Folates [inside] = All-Folates [outside]
